Fur regulon
Prochlorococcus marinus str. MIT 9313, RegPrecise 3

Biological process: Iron homeostasis
Effector: Iron ion, (Fe2+)
Regulator family: FUR
Regulator locus tag: PMT0858
Regulog: Fur - Cyanobacteria
Regulator type: Transcription factor
Regulation mode: repressor
Size: 2 genes in 1 operons
Method: comparative genomics reconstruction; positions are relative to the first gene's start codon

Regulated operons:
Operon ctaA-ctaB
  Site: ATTTAAATTATTTTATTGT at -30 (score 2.6)
  ctaA (PMT1340): Heme A synthase
  ctaB (PMT1339): Protoheme IX farnesyltransferase
